Numa1 (MGI:MGI:2443665)
Organism: Mus musculus
Type: Gene Ontology causal activity model

Annotated activities:
- Numa1 acts causally upstream of or within establishment of mitotic spindle orientation [mutant phenotype: PMID 21385765]
- Numa1 acts causally upstream of or within lung epithelial cell differentiation [mutant phenotype: PMID 21385765]
- Numa1 has tubulin binding [sequence orthology: GO_REF:0000008]
Other statements:
- Numa1 (located in apical part of cell (part of columnar/cuboidal epithelial cell; part of left lung epithelium)) [direct assay: PMID 21385765]
- Numa1 (located in apical part of cell (part of left lung epithelium; part of epithelial cell of lung)) [direct assay: PMID 21385765]
- Numa1 (located in apical part of cell (part of right lung epithelium; part of columnar/cuboidal epithelial cell)) [direct assay: PMID 21385765]
- Numa1 (located in apical part of cell (part of right lung epithelium; part of epithelial cell of lung)) [direct assay: PMID 21385765]
- Numa1 (located in nuclear matrix) [direct assay: PMID 11092755]
- Numa1 (located in nucleus) [sequence orthology: GO_REF:0000008]
- Numa1 (located in spindle pole) [sequence orthology: PMID 18331714]